TRNA-queuosine biosynthesis in Ralstonia pickettii (strain 12J)

Class: tRNA modification

Member: S-adenosylmethionine:tRNA ribosyltransferase-isomerase, gene queA (Rpic_2956), UniProt B2UC74, EC 2.4.99.17
  7-aminomethyl-7-carbaguanosine(34) in tRNA + S-adenosyl-L-methionine = epoxyqueuosine(34) in tRNA + adenine + L-methionine + 2 H(+) [RHEA:32155]
  Location: Cytoplasm
  Evidence for the pathway: by sequence model
Member: Queuine tRNA-ribosyltransferase, gene tgt (Rpic_2957), UniProt B2UC75, EC 2.4.2.29
  7-aminomethyl-7-carbaguanine + guanosine(34) in tRNA = 7-aminomethyl-7-carbaguanosine(34) in tRNA + guanine [RHEA:24104]
  Cofactors: Zn(2+)
  Function: Catalyzes the base-exchange of a guanine (G) residue with the queuine precursor 7-aminomethyl-7-deazaguanine (PreQ1) at position 34 (anticodon wobble position) in tRNAs with GU(N) anticodons (tRNA-Asp, -Asn, -His and -Tyr). Catalysis occurs through a double-displacement mechanism. The nucleophile active site attacks the C1' of nucleotide 34 to detach the guanine base from the RNA, forming a covalent enzyme-RNA intermediate. The proton acceptor active site deprotonates the incoming PreQ1, allowing a nucleophilic attack on the C1' of the ribose to form the product. After dissociation, two additional enzymatic reactions on the tRNA convert PreQ1 to queuine (Q), resulting in the hypermodified nucleoside queuosine (7-(((4,5-cis-dihydroxy-2-cyclopenten-1-yl)amino)methyl)-7-deazaguanosine).
  Evidence for the pathway: by sequence model
